Pathway figure: Mononuclear phagocyte system in IgA nephropathy: pathogenesis and prognosis
Paper: The role of mononuclear phagocyte system in IgA nephropathy: pathogenesis and prognosis. Yiwen Liu, et al. Front Immunol. 2023;14:1192941. PMC10390225, F2
Automatic matches of the figure's words to Homo sapiens gene names (unchecked): IL6, MIF, FCAR, C3, CD14

Caption: The pathogenesis of mononuclear phagocyte system in glomerulus, tubulointerstitium, and blood with IgAN. The deposition of Gd-IgA1 and relative immune complex stimulate mesangial cells via Fc receptor; therefore, mesangial cells secrete cytokines, which can induce macrophage infiltration and immune cell activation in glomeruli and stimulate themselves. IL-1, TNF-α, and MIF activated NF-κB pathway and affected cell growth, apoptosis, and inflammatory response. The deposition of Gd-IgA1 immune complexes and cytokines release of mesangial cells stimulate the macrophages to activate; hence, macrophages secrete IL-1, IFN-γ, α-SMA, etc., which can lead to mesangial proliferation, extracellular matrix protein, par mesangial destructive lesions with segmental lesions, endocapillary proliferative lesions, crescent formation, and macroscopic hematuria. The macrophages mediated Hb uptake and induced anti-inflammatory pathways by HO-1 synthesis participating in the destruction of the integrity of podocytes and through the mesangio-podocytic-tubular crosstalk; the kidney tubules are damaged via various cytokines and chemokines. In tubulointerstitium, the IgA1 immune complexes and Hb can stimulate PTECs to release ROS, MCP-1, IL-1, etc., which prompt macrophages to infiltrate tubulointerstitium and secrete cytokines, which can facilitate tubulointerstitial fibrosis, tubule atrophy, proteinuria, and angiogenesis, causing renal function loss. In blood, the monocytes were divided into various subclasses including non-classical monocytes (CD14−CD16++), classical monocytes (CD14+CD16−), and medial monocytes (CD14+CD16+). Monocytes can release various cytokines in blood, which can contribute to renal injury in IgAN.
